RANBP3 (RAN binding protein 3)
Signalling relations curated in SPIKE. Organism: Homo sapiens.

- Upstream: ATR regulates (effect not stated) RANBP3 by phosphorylation. Stokes et al (Comb Lab) [Stokes 2007, PMID 18077418]
- Upstream: ATM regulates (effect not stated) RANBP3 by phosphorylation [Matsuoka 2007, PMID 17525332]
- Interacts with: RAN (IP) [PMID 16189514]; DEDD (Y2H) [PMID 17145710, 17353931]; RCC1 (IP) [PMID 16189514]; KHK (IP) [PMID 17353931]; BSG (Y2H) [PMID 17145710, 17353931]